MNXR168637: reaction in the MetaNetX namespace

Reaction: 12-phosphooxy-(9Z)-octadecenoate (MNXM146865) + H2O (WATER) = 12-hydroxy-(9Z)-octadecenoate (MNXM730615) + phosphate (MNXM9)
Mass and charge balanced.
Compounds:
- 12-phosphooxy-(9Z)-octadecenoate (MNXM146865; chebi:85141), C18H32O6P, charge -3, SMILES CCCCCCC(C/C=C\CCCCCCCC(=O)[O-])OP(=O)([O-])[O-]
- H2O (WATER; mnx:WATER), H2O, charge 0, SMILES [H]O[H]
- 12-hydroxy-(9Z)-octadecenoate (MNXM730615; chebi:85150), C18H33O3, charge -1, SMILES CCCCCCC(O)C/C=C\CCCCCCCC(=O)[O-]
- phosphate (MNXM9; chebi:43474), HO4P, charge -2, SMILES [H]OP(=O)([O-])[O-]

The same reaction in each source database:
- Rhea 45272: 12-phosphooxy-(9Z)-octadecenoate + H2O = 12-hydroxy-(9Z)-octadecenoate + phosphate
